Pathway: IMP biosynthesis via de novo pathway
Organism: Cladobotryum sp

Class: Purine metabolism

Sub-pathway: N(1)-(5-phospho-D-ribosyl)glycinamide from 5-phospho-alpha-D-ribose 1-diphosphate
Step 1 of 2: Phosphoribosylpyrophosphate amidotransferase FrzK, gene FrzK, UniProt A0A7T8J1U7, EC 2.4.2.14
  5-phospho-alpha-D-ribose 1-diphosphate + L-glutamine + H2O => 5-phospho-beta-D-ribosylamine + L-glutamate + diphosphate [RHEA:14905] PMID:33372776
  Cofactors: Mg(2+), [4Fe-4S] cluster
  Function: Phosphoribosylpyrophosphate amidotransferase (PPAT); part of the gene cluster that mediates the biosynthesis of the alkaloid (-)-FR901483, a potent immunosuppressant that shows efficacy in animal models and a probable inhibitor of purine nucleotide biosynthesis by targeting phosphoribosylpyrophosphate amidotransferase (PPAT) (PubMed:33372776). PPAT catalyzes the first step of de novo purine biosynthesis in which 5-phosphoribosyl-1-pyrophosphate (PRPP) is converted to 5-phosphoribosyl-1-amine (PRA) (PubMed:33372776). May act as a resistant housekeeping PPAT to protect the host from the final product of the cluster, (-)-FR901483 (PubMed:33372776).
  Evidence for the pathway: curator inference (PMID:33372776)
